MNXR206810: reaction in the MetaNetX namespace

Reaction: R total 3 carnitine [side 1] = R total 3 carnitine [side 2]
Mass and charge balanced. Transport between compartments.
Compounds:
- R total 3 carnitine (MNXM1563871; vmhM:Rtotal3crn), C8H14NO4*, charge 0, SMILES [*]C(=O)O[C@H](CC(=O)[O-])C[N+](C)(C)C

The same reaction in each source database:
- VMH RTOTAL3CRNt: R total 3 carnitine [cytosol] => R total 3 carnitine [mitochondrion]
